protein-glycine,dihydroflavodoxin:S-adenosyl-L-methionine oxidoreductase (S-adenosyl-L-methionine cleaving)
KEGG reaction R04710

[Equation]
S-Adenosyl-L-methionine + Dihydroflavodoxin + Protein glycine <=> 5'-Deoxyadenosine + L-Methionine + Flavodoxin semiquinone + Protein glycin-2-yl radical

[Compounds]
S-Adenosyl-L-methionine (C00019, C15H22N6O5S)
L-Methionine (C00073, C5H11NO2S)
Dihydroflavodoxin (C05196)
Protein glycine (C05197, C3H4N2O2R2)
5'-Deoxyadenosine (C05198, C10H13N5O3)
Flavodoxin semiquinone (C05199)
Protein glycin-2-yl radical (C05312, C3H3N2O2R2)

[Substrate-product pairs]
S-Adenosyl-L-methionine / L-Methionine (RC00021)

[Enzymes]
[formate-C-acetyltransferase]-activating enzyme (EC 1.97.1.4)

[Orthologs]
anaerobic ribonucleoside-triphosphate reductase activating protein (nrdG, K04068): E. coli nrdG
pyruvate formate lyase activating enzyme (pflA, pflC, K04069): E. coli ybiY, pflA, pflC

[Cross-references]
RHEA: 19228
